MepR regulon
Staphylococcus carnosus subsp. carnosus TM300, RegPrecise 3

Biological process: Multidrug resistance
Effector: Bis-indoles; Distamycin
Regulator family: MarR
Regulator locus tag: Sca_2432
Regulog: MepR - Staphylococcaceae
Regulator type: Transcription factor
Regulation mode: repressor
Size: 2 genes in 2 operons
Method: comparative genomics reconstruction; positions are relative to the first gene's start codon

Regulated operons:
- mepR. Site: TAGTTAGACTTCTAACGA at -34 (score 6). Genes: mepR (Sca_2432): multidrug binding repressor, MarR family.
- mepA. Sites: TAGTTAGAACTTTAACTA at -63 (score 5.6); CTATTAGAACTCTAACTA at -48 (score 5.4). Genes: mepA (Sca_2433): Na+-driven multidrug efflux pump, MATE family.
